Relations of Homo sapiens LINC01502 in Comparative Toxicogenomics Database, through Pathway Commons

LINC01502 is affected by fipronil [PMID 28991164].